FGF13-SCN8A-SCN1B complex
Homo sapiens, CORUM

FGF13-SCN8A-SCN1B complex may be modulate Na+ channel induction (PMID: 21566136).

Synonyms: FHF2B-SCN8A-SCN1B complex
Functions: regulation of sodium ion transport; sodium channel regulator activity
Purification: electron microscopy
Reference: PMID 36696443

Subunits (3):
- SCN8A (sodium voltage-gated channel alpha subunit 8): Sodium channel protein type 8 subunit alpha
- SCN1B (sodium voltage-gated channel beta subunit 1): Sodium channel regulatory subunit beta-1
- FGF13 (fibroblast growth factor 13): Fibroblast growth factor 13
